# ECHS1
Organism: Homo sapiens

Complexes listed under this subunit:
- ECHS1, HADH [KEGG-MEDICUS]
- ECHS1 x6 [PDB; PDB:8zrx, PDB:8zrw, PDB:8zrv, PDB:8zru, PDB:2hw5, PDB:8zry]
- HT_DM_Cluster120: CFAP73, FGFR4, FGFR3, ECHS1, TMIGD1, CADM3, CADM2, CADM4, CCDC42, CADM1, TIMM22 [Compleat; PMID 22036573]